One subsystem of OptFlux repository model iIN800, a genome-scale metabolic model of Saccharomyces cerevisiae S288C: 10 reactions and 10 genes.

- S-adenosyl-L-methionine_C15H22N6O5S + homocysteine_C4H9NO2S -> L-methionine_C5H11NO2S + S-adenosyl-L-homocysteine_C14H20N6O5S in the cytosol. Homocysteine S-methyltransferase 1 (EC 2.1.1.10), encoded by MHT1 [YLL062C].
- acetyl-CoA_C23H38N7O17P3S + carnitinium_C7H15NO3 -> coenzyme A_C21H36N7O16P3S + O-acetylcarnitine_C9H17NO4 in the cytosol. Carnitine O-acetyltransferase, mitochondrial (EC 2.3.1.7), encoded by CAT2 [YML042W].
- glutamate_C5H9NO4 + oxaloacetate_C4H4O5 <-> 2-oxoglutarate_C5H6O5 + L-aspartate_C4H7NO4 in the mitochondria. Aspartate aminotransferase, mitochondrial (EC 2.6.1.1), encoded by AAT1 [YKL106W].
- glutamate_C5H9NO4 + pyruvate_C3H4O3 <-> L-alanine_C3H7NO2 + 2-oxoglutarate_C5H6O5 in the mitochondria. Probable alanine aminotransferase, mitochondrial (EC 2.6.1.2), encoded by ALT1 [YLR089C].
- S-adenosyl-L-methionine_C15H22N6O5S + homocysteine_C4H9NO2S -> L-methionine_C5H11NO2S + S-adenosyl-L-homocysteine_C14H20N6O5S in the cytosol. Homocysteine S-methyltransferase 2 (EC 2.1.1.10), encoded by SAM4 [YPL273W].
- O-acetylcarnitine_C9H17NO4 + coenzyme A_C21H36N7O16P3S -> acetyl-CoA_C23H38N7O17P3S + carnitinium_C7H15NO3 in the mitochondria. Putative mitochondrial carnitine O-acetyltransferase (EC 2.3.1.7), encoded by YAT1 [YAR035W].
- L-aspartate_C4H7NO4 + ATP_C10H16N5O13P3 + L-glutamine_C5H10N2O3 -> AMP_C10H14N5O7P + L-glutamate_C5H9NO4 + diphosphate_H4O7P2 + L-asparagine_C4H8N2O3 in the cytosol. Asparagine synthetase [glutamine-hydrolyzing] 2 (EC 6.3.5.4), encoded by ASN2 [YGR124W].
- oxaloacetate_C4H4O5 + L-glutamate_C5H9NO4 <-> L-aspartate_C4H7NO4 + 2-oxoglutarate_C5H6O5 in the cytosol. Aspartate aminotransferase, cytoplasmic (EC 2.6.1.1), encoded by AAT2 [YLR027C].
- L-aspartate_C4H7NO4 + ATP_C10H16N5O13P3 + L-glutamine_C5H10N2O3 -> AMP_C10H14N5O7P + L-glutamate_C5H9NO4 + diphosphate_H4O7P2 + L-asparagine_C4H8N2O3 in the cytosol. Asparagine synthetase [glutamine-hydrolyzing] 1 (EC 6.3.5.4), encoded by ASN1 [YPR145W].
- pyruvate_C3H4O3 + L-glutamate_C5H9NO4 <-> L-alanine_C3H7NO2 + 2-oxoglutarate_C5H6O5 in the cytosol. Probable alanine aminotransferase (EC 2.6.1.2), encoded by ALT2 [YDR111C].

Subsystem: Alanine and aspartate metabolism